MNXR115221: alpha-glucan, water dikinase

Reaction: alpha-maltotetraose + ATP + H2O = AMP + [6-O-phospho-alpha-glucan] + phosphate
Not balanced or not checked.
Compounds:
- alpha-maltotetraose (MNXM1104617; chebi:61988), C24H42O21, charge 0, SMILES OC[C@H]1O[C@H](O[C@H]2[C@H](O)[C@@H](O)[C@@H](O[C@H]3[C@H](O)[C@@H](O)[C@@H](O[C@H]4[C@H](O)[C@@H](O)[C@@H](O)O[C@@H]4CO)O[C@@H]3CO)O[C@@H]2CO)[C@H](O)[C@@H](O)[C@@H]1O
- ATP (MNXM3; chebi:30616), C10H12N5O13P3, charge -4, SMILES NC1=NC=NC2=C1N=CN2[C@@H]1O[C@H](COP(=O)([O-])OP(=O)([O-])OP(=O)([O-])[O-])[C@@H](O)[C@H]1O
- H2O (WATER; mnx:WATER), H2O, charge 0, SMILES [H]O[H]
- AMP (MNXM728294; chebi:456215), C10H12N5O7P, charge -2, SMILES NC1=NC=NC2=C1N=CN2[C@@H]1O[C@H](COP(=O)([O-])[O-])[C@@H](O)[C@H]1O
- [6-O-phospho-alpha-glucan] (MNXM732337; metacycM:Phospho-alpha-glucans), C24H39O24P*2, charge -2, SMILES [*]O[C@H]1O[C@H](CO)[C@@H](O[C@H]2O[C@H](COP(=O)([O-])[O-])[C@@H](O[C@H]3O[C@H](CO)[C@@H](O[C@H]4O[C@H](CO)[C@@H](O[*])[C@H](O)[C@H]4O)[C@H](O)[C@H]3O)[C@H](O)[C@H]2O)[C@H](O)[C@H]1O
- phosphate (MNXM9; chebi:43474), HO4P, charge -2, SMILES [H]OP(=O)([O-])[O-]
EC numbers: 2.7.9.4 (alpha-glucan, water dikinase)

The same reaction in each source database:
- MetaCyc 2.7.9.4-RXN: an alpha-D-glucan + H2O + ATP => [6-O-phospho-alpha-glucan] + AMP + phosphate + 2 H+
